Type: protein
Organism: Homo sapiens

Curated causal relations that act on it:
5-(1,1-Dimethylheptyl)-2-[5-hydroxy-2-(3-hydroxypropyl)cyclohexyl]phenol (chemical) up-regulates the activity of [this protein] by chemical activation.
  Evidence (PMID 31160049; Homo sapiens, HEK-293A cell; Ligand-GPCR dataset): Here we systematically quantified ligand-induced interactions between 148 GPCRs and all 11 unique G alpha subunit C-termini. For each receptor, we probed chimeric G alpha subunit activation via a transforming growth factor-alpha (TGF alpha) shedding response in HEK293 cells lacking endogenous Gq/11- and G12/13- signaling.   We defined positive coupling if any member of the subfamily scored LogRAi ≥ -1 and negative coupling if all of the members scored LogRAi < -1 (Figure 3A-B). ROC analysis gives AUC = 0.78 (Figure S4A) when considering high-confidence known coupling data and suggested a threshold of LogRAi ≥ -1.0 for defining true couplings.   The score associated to this interaction has a LogRAi ≥ -1.0.

Delta(9)-tetrahydrocannabinol (small molecule) up-regulates the activity of [this protein] by chemical activation.
  Evidence (PMID 29751001; Homo sapiens, brain): Endocannabinoids (eCBs) are the body's natural agonists for cannabinoid receptors (G protein-coupled CB1 and CB2) that also recognize Δ9-tetrahydrocannabinol (Δ9-THC), the psychoactive component of marijuana.

MLKL (Mixed lineage kinase domain-like protein) destabilizes [this protein] by phosphorylation at Ser352 (KITPWPDsRDLDLSD).
  Evidence (10400664; 36448459; Homo sapiens, HEK-293 cell; done): Under hyperglycemic conditions, high glucose induced CB2R internalization in a β-arrestin 2-dependent manner; thereafter, MLKL (mixed lineage kinase domain-like), but not receptor-interacting protein kinase 1 or 3, phosphorylated CB2R at serine 352 and promoted CB2R degradation by ubiquitin modification. CB2R transcriptionally repressed necroptosis through interaction with BACH2; in turn, MLKL formed a negative feedback to phosphorylate CB2R.

Regulated entity: CNR2
Identifier: P34972
Protein name: Cannabinoid receptor 2